The Wolbachia Genome of Brugia malayi: Endosymbiont Evolution within a Human Pathogenic Nematode
The Wolbachia Genome of Brugia malayi: Endosymbiont Evolution within a Human Pathogenic Nematode. Jeremy Foster, et al. PLoS Biol. 2005 Apr;3(4):e121. PMC1069646, F3

Pathways shared by Wolbachia and Rickettsia are shown with black arrows. Pathways present in Wolbachia but not in Rickettsia are shown with green arrows. Numbering alongside pathway arrows reflects enzyme annotation, a table of which is available at http://tools.neb.com/wolbachia/.
